cdx1a, caudal type homeobox 1a (Danio rerio)
============================================

Lipid-related gene in the LIPID MAPS Proteome Database (LMP011736). Gene ID 405762. UniProt Q8AXR4.

Synonyms: cdx2
Similarity: Contains homeobox DNA-binding domain.
Subcellular Location: Nucleus {ECO:0000256 RuleBase:RU000682, ECO:0000256 SAAS:SAAS00159552}.
GO function: sequence-specific DNA binding (IEA)
GO process: anterior/posterior axis specification (IGI); anterior/posterior pattern specification (IGI); hemopoiesis (IGI); hindbrain-spinal cord boundary formation (IMP); pancreas development (IGI); pronephros development (IGI); regulation of transcription, DNA-templated (IEA); retinoic acid receptor signaling pathway (IGI); rostrocaudal neural tube patterning (IGI); somitogenesis (IGI)
GO component: nucleus (IEA)
Domains: Caudal_activation_dom; Helix-turn-helix motif; Homeobox domain; Homeobox, conserved site; Homeobox_metazoa; Homeodomain-like